MNXR197636: cyanidin 3,7-diglucoside beta-glucosidase

Reaction: D-glucose + Cyanidin 3-O-glucoside = Cyanidin 3,7-di-O-beta-D-glucoside + H2O
Mass and charge balanced.

The same reaction in each source database:
- ModelSEED rxn47574 (cyanidin 3,7-diglucoside beta-glucosidase): H2O + Cyanidin 3,7-di-O-beta-D-glucoside = D-Glucose + Cyanidin 3-O-glucoside
